Compound: Dehydrodieugenol
KEGG compound C10550

Properties
* Formula: C20H22O4
* Exact mass: 326.1518
* Mol weight: 326.39

Classification
* Phytochemical compounds > Phenylpropanoids > Lignans > Neolignans

Cross-references
* CAS: 4433-08-3
* PubChem: 12733
* ChEBI: 4361
* KNApSAcK: C00002592
* J-GLOBAL: J111.633I
